MNXR101330: 1-acylglycerol acylhydrolase (18:0)

Reaction: 1-monoacylglycerol (18:0) (MNXM147679) + H2O (WATER) = octadecanoate (MNXM236) + glycerol (MNXM89612)
Not balanced or not checked.
Compounds:
- 1-monoacylglycerol (18:0) (MNXM147679; biggM:mag180)
- H2O (WATER; mnx:WATER), H2O, charge 0, SMILES [H]O[H]
- octadecanoate (MNXM236; chebi:25629), C18H35O2, charge -1, SMILES CCCCCCCCCCCCCCCCCC(=O)[O-]
- glycerol (MNXM89612; chebi:17754), C3H8O3, charge 0, SMILES OCC(O)CO

The same reaction in each source database:
- BiGG MAGAH180 (1-acylglycerol acylhydrolase (18:0)): Glycerol + H+ + Octadecanoate (n-C18:0) = H2O H2O + 1-monoacylglycerol (18:0)
- ModelSEED rxn34965 (1-acylglycerol acylhydrolase (18:0); R_MAGAH180): H2O + 1-monoacylglycerol (18:0) = H+ + Glycerol + ocdca
